Automatic matches of the figure's words to Homo sapiens gene names (unchecked): GHR, IRS1, IRS2, JAK2, PDK1, STAT5B, IGF1, IGFALS, ONECUT1, FOXO1, GCK, FOXA2, PPARGC1A, IGFBP1, PCK1

Caption: Insulin can inhibit Foxo1 transcriptional activity through Irs1/2→PI3K→Akt pathway to phosphorylate Foxo1. As a transcription factor, Foxo1 can activate one set of genes including Ppargc1a, Pck1, G6pc, and Igfbp1 and directly or indirectly suppress another set of genes including Ghr, Igf1, Onecut1, and Gck. Through regulation of Ghr gene expression, Foxo1 also influences expression of growth hormone-regulated genes including Igf1, Igfals and Onecut1. Moreover, in response to insulin and growth hormone signals, Onecut1 can impact on nutrient metabolism through activation of Foxa2 and Gck gene expression and suppression of Pck1 gene expression. Fonts in bold indicate protein molecules and fonts in italic indicate mRNA molecules. Arrows indicate activation and blunted lines represent inhibition. Solid lines or arrows indicate reported links in the literature and dotted lines or arrows indicate implicated links from this current study.
Paper: Inactivation of hepatic Foxo1 by insulin signaling is required for adaptive nutrient homeostasis and endocrine growth regulation. Xiaocheng C. Dong, et al. Cell Metab. 2008 Jul;8(1):65-76. PMC2929667, Figure 6
Pathway figure: Inactivation of hepatic Foxo1 by insulin signaling is required for adaptive nutrient homeostasis and endocrine growth regulation
